Alpha-Amino-Acids (cpd22353) in ModelSEED biochemistry

formula C2H4NO2R, charge 0; SMILES *C([NH3+])C(=O)[O-]

Synonyms: an alpha amino acid

MetaCyc Alpha-Amino-Acids

Formed in:
- (nothing) <=> Alpha-Amino-Acids (rxn18034, EC 3.4.11.24)
- H2O <=> Alpha-Amino-Acids (rxn18065, EC 3.4.17.12)
- H2O + alpha-Amino acid ester <=> H+ + Alcohols + Alpha-Amino-Acids (rxn19145, EC 3.1.1.43)